# TAS2R16
Organism: Homo sapiens
Protein name: Taste receptor type 2 member 16

Ligands in cell-cell communication lists:
1. (-)-alpha-Narcotine: listed by MetaLinksDB; metabolite binding; score 900
2. (±)-alpha-Narcotine: listed by MetaLinksDB; metabolite binding; score 900
3. 2-Ethylpyrazine: listed by MetaLinksDB; metabolite binding; score 900
4. AGT (Angiotensinogen): listed by NicheNet v1; predicted
5. APLN (Apelin): listed by NicheNet v1; predicted
6. Amygdalin: listed by MetaLinksDB; metabolite binding; score 900
7. Arbutin: listed by MetaLinksDB; metabolite binding; score 900
8. C5 (Complement C5): listed by NicheNet v1; predicted
9. CCL19 (C-C motif chemokine 19): listed by NicheNet v1; predicted
10. CCL20 (C-C motif chemokine 20): listed by NicheNet v1; predicted
11. CCL21 (C-C motif chemokine 21): listed by NicheNet v1; predicted
12. CCL25 (C-C motif chemokine 25): listed by NicheNet v1; predicted
13. CCL27 (C-C motif chemokine 27): listed by NicheNet v1; predicted
14. CCL28 (C-C motif chemokine 28): listed by NicheNet v1; predicted
15. CCL5 (C-C motif chemokine 5): listed by NicheNet v1; predicted
16. CORT (Cortistatin): listed by NicheNet v1; predicted
17. CXCL10 (C-X-C motif chemokine 10): listed by NicheNet v1; predicted
18. CXCL11 (C-X-C motif chemokine 11): listed by NicheNet v1; predicted
19. CXCL12 (Stromal cell-derived factor 1): listed by NicheNet v1; predicted
20. CXCL13 (C-X-C motif chemokine 13): listed by NicheNet v1; predicted
21. CXCL16 (C-X-C motif chemokine 16): listed by NicheNet v1; predicted
22. CXCL2 (C-X-C motif chemokine 2): listed by NicheNet v1; predicted
23. CXCL3 (C-X-C motif chemokine 3): listed by NicheNet v1; predicted
24. CXCL5 (C-X-C motif chemokine 5): listed by NicheNet v1; predicted
25. CXCL6 (C-X-C motif chemokine 6): listed by NicheNet v1; predicted
26. CXCL9 (C-X-C motif chemokine 9): listed by NicheNet v1; predicted
27. Coumarin: listed by MetaLinksDB; metabolite binding; score 900
28. GAL (Galanin peptides): listed by NicheNet v1; predicted
29. INSL5 (Insulin-like peptide INSL5): listed by NicheNet v1; predicted
30. Isohumulone A: listed by MetaLinksDB; metabolite binding; score 900
31. NPY (Pro-neuropeptide Y): listed by NicheNet v1; predicted
32. PDYN (Proenkephalin-B): listed by NicheNet v1; predicted
33. PENK (Proenkephalin-A): listed by NicheNet v1; predicted
34. PF4 (Platelet factor 4): listed by NicheNet v1; predicted
35. PMCH (Pro-MCH): listed by NicheNet v1; predicted
36. PNOC (Prepronociceptin): listed by NicheNet v1; predicted
37. POMC (Pro-opiomelanocortin): listed by NicheNet v1; predicted
38. PPBP (Platelet basic protein): listed by NicheNet v1; predicted
39. PPY (Pancreatic polypeptide prohormone): listed by NicheNet v1; predicted
40. PYY (Peptide YY): listed by NicheNet v1; predicted
41. Quassin: listed by MetaLinksDB; metabolite binding; score 900
42. RLN3 (Relaxin-3): listed by NicheNet v1; predicted
43. SAA1 (Serum amyloid A-1 protein): listed by NicheNet v1; predicted
44. SST (Somatostatin): listed by NicheNet v1; predicted